MNXR184645: adenosylcobalamin/alpha-ribazole phosphatase

Reaction: 4-methylphenyl-Cobeta-adenosylcobamide 5'-phosphate (MNXM818814) + H2O (WATER) = 4-methylphenyl-Cobeta-adenosylcobamide (MNXM818825) + phosphate (MNXM9)
Mass and charge balanced.
Compounds:
- 4-methylphenyl-Cobeta-adenosylcobamide 5'-phosphate (MNXM818814; metacycM:CPD-20828), C70H97CoN16O21P2, charge -2, SMILES CC1=CC=C(O[C@H]2O[C@H](COP(=O)([O-])[O-])[C@@H](OP(=O)([O-])O[C@H](C)CNC(=O)CC[C@@]3(C)C4=C(C)C5=[N+]6C(=CC7=[N+]8C(=C(C)C9=[N+]%10[C@@](C)([C@@H]([C@@H]3CC(N)=O)N4[Co-2]68%10C[C@H]3O[C@@H](N4C=NC6=C(N)N=CN=C64)[C@H](O)[C@@H]3O)[C@@](C)(CC(N)=O)[C@@H]9CCC(N)=O)[C@@](C)(CC(N)=O)[C@@H]7CCC(N)=O)C(C)(C)[C@@H]5CCC(N)=O)[C@H]2O)C=C1
- H2O (WATER; mnx:WATER), H2O, charge 0, SMILES [H]O[H]
- 4-methylphenyl-Cobeta-adenosylcobamide (MNXM818825; metacycM:CPD-20842), C70H98CoN16O18P, charge 0, SMILES CC1=CC=C(O[C@H]2O[C@H](CO)[C@@H](OP(=O)([O-])O[C@H](C)CNC(=O)CC[C@@]3(C)C4=C(C)C5=[N+]6C(=CC7=[N+]8C(=C(C)C9=[N+]%10[C@@](C)([C@@H]([C@@H]3CC(N)=O)N4[Co-2]68%10C[C@H]3O[C@@H](N4C=NC6=C(N)N=CN=C64)[C@H](O)[C@@H]3O)[C@@](C)(CC(N)=O)[C@@H]9CCC(N)=O)[C@@](C)(CC(N)=O)[C@@H]7CCC(N)=O)C(C)(C)[C@@H]5CCC(N)=O)[C@H]2O)C=C1
- phosphate (MNXM9; chebi:43474), HO4P, charge -2, SMILES [H]OP(=O)([O-])[O-]
EC numbers: 3.1.3.73 (adenosylcobalamin/alpha-ribazole phosphatase)

The same reaction in each source database:
- MetaCyc RXN-19314: 4-methylphenyl-Cobeta-adenosylcobamide 5'-phosphate + H2O => 4-methylphenyl-Cobeta-adenosylcobamide + phosphate
- ModelSEED rxn42500: H2O + 4-methylphenyl adenosylcobamide 5'-phosphate = Phosphate + 4-methylphenyl adenosylcobamide
